A lipid-related gene of Macaca mulatta (LIPID MAPS Proteome Database).

The entry described above is ITPKB, inositol-trisphosphate 3-kinase B (Macaca mulatta).